Automatic matches of the figure's words to Homo sapiens gene names (unchecked): IFNAR1, IFNAR2, TYK2, JAK1, STAT3, IRS1, IRS2

Caption: Ligand binding to the IFNAR and transphosphorylation of TYK2 & JAK1 can cause recruitment and phosphorylation of STAT proteins other than STAT1 and STAT2 (e.g. STAT-3). In addition, IFNα binding to the IFNαR can trigger phosphorylation of IRS-1 & 2 and VAV. STAT-3 or IRS-1/2 bind and stimulate PI3K upon phosphorylation to activate AKT. Activated AKT block proliferative responses and further signals via the NF-κB pathway. NF-κB activation regulates transcription of genes with pro-survival functions as well as genes that increase antigen processing and presentation. Phosphorylated VAV also activates NF-κB, as well as multiple MAP kinases (MAPK). MAPK activity can induce apoptosis, inhibit growth and prevent differentiation. See text for additional details and references.
Paper: Differential effects of type I and II interferons on myeloid cells and resistance to intracellular bacterial infections. Staci Kearney, et al. Immunol Res. ;55(0):187-200. PMC3926967, Figure 2
Pathway figure: Differential effects of type I and II interferons on myeloid cells and resistance to intracellular bacterial infections
